A KEGG ortholog group

[Functional classification]
  KEGG Orthology (KO) > Not Included in Pathway or Brite > Unclassified: genetic information processing > Transcription

Name of this ortholog: anti-repressor protein
KEGG ortholog K07741
Symbol: antB

[Genes in model organisms]
  Bacillus subtilis subsp. subtilis 168: yoqD

[Cross-references]
  COG: COG3561

[References]
  Ravin NV et al. The anti-immunity system of phage-plasmid N15: identification of the antirepressor gene and its control by a small processed RNA. Mol Microbiol 34:980-94 (1999) doi:10.1046/j.1365-2958.1999.01658.x
  Sternberg N and Cohen G. Genetic analysis of the lytic replicon of bacteriophage P1. II. Organization of replicon elements. J Mol Biol 207:111-33 (1989) PMID:2661830
